Possible Homo sapiens genes, matched automatically to the figure's text: E2F3, E2F7, EZH2, E2F2, ME3, E2F8, E2F4, E2F5, E2F6, E2F1

Caption: Schemas depicting the proposed MUC1-C-induced regulation of EZH2 expression and function in epigenetic repression. (A) MUC1-C drives EZH2 expression by inducing (i) the pRB→E2F pathway and in turn E2F-mediated activation of the EZH2 promoter, and (ii) NF-κB p65 occupancy of the EZH2 intron 1 and enhancing EZH2 transcription. (B) MUC1-C binds directly to EZH2, increases EZH2 occupancy on TSG promoters and enhances EZH2-mediated H3K27 trimethylation with repression of gene expression.
Paper: MUC1-C activates EZH2 expression and function in human cancer cells. Hasan Rajabi, et al. Sci Rep. 2017;7:7481. PMC5547076, F8
Pathway figure: Schemas depicting the proposed MUC1-C-induced regulation of EZH2 expression and function in epigenetic repression
